MTOR signaling network
Metabolism Meets Translation: Dietary and Metabolic Influences on tRNA Modifications and Codon Biased Translation. Sherif Rashad, et al. Wiley Interdiscip Rev RNA. 2025 Mar 21;16(2). PMC11928779, F5

An overview of the mTOR signaling network. (A) mTORC1 and 2 subunits and upstream regulators. Created in BioRender. https://BioRender.com/z24s972. (B) The signaling pathways upstream of mTORC1. Positive regulators of mTORC1 signaling are shown in red, and negative regulators are shown in blue. Downstream signaling effectors of mTORC1 are shown in green; SK6 and eIF4E support anabolism as a result of mTORC1 activation. mTORC1 and tRNA dynamics are linked through several pathways. Amino acid scarcity leads to the accumulation of uncharged tRNA activating GCN2 and FBXO22‐mediated mTOR ubiquitination, while abundance leads to AARS‐mediated mTORC1 activation. mTORC1 phosphorylates MAF1 and thereby relieving its inhibition of pol III transcription of tRNA genes. AARS, aminoacyl tRNA synthetase; FBXO22, F‐box only protein 22; GCN2, general control nonderepressible 2; MAF1, MAF1 yeast homolog. Created in BioRender. https://BioRender.com/g77t784

Candidate Homo sapiens genes, from OCR of the figure and alias matching: MLST8, DEPTOR, EIF4E, MT-TA, CASTOR1, RHEB, MAF1
